APC
Type: protein
Organism: Homo sapiens
Identifier: P25054
Protein name: Adenomatous polyposis coli protein

Targets:
- APC down-regulates the quantity of CTNNB1 by binding. PMID 22083140
- APC is a component of GSK3B/Axin/APC (complex). PMID 9734785
- APC is a component of SCF(TBL1) (complex). PMID 20181957
- APC represses the expression of ODC1 by transcriptional regulation. PMID 12112318